Qprt (MGI:MGI:1914625)
GO-CAM causal activity model. Organism: Mus musculus.

Annotated activities:
- Qprt acts causally upstream of or within quinolinate catabolic process [GO_REF:0000008]
- Qprt has nicotinate-nucleotide diphosphorylase (carboxylating) activity [GO_REF:0000008]